# prepilin peptidase dependent protein A
KEGG ortholog K02679
Symbol: ppdA

[Functional classification]
- KEGG Orthology (KO) > Brite Hierarchies > Protein families: signaling and cellular processes > Secretion system
- Secretion system > Type II secretion system > Type IVa pilus homolog protein

[Genes in model organisms]
- Escherichia coli K-12 MG1655: ppdA

[Cross-references]
- COG: COG2165
